Kinetic measurements of one enzymatic reaction
Bacillus amyloliquefaciens: subtilisin (EC 3.4.21.62).
  - forward direction; rate law Michaelis-Menten; pH 7.8, 25 °C; kcat 59.1 ± 2.4 s^-1, Km(N-Acetyl-L-m-tyrosine methyl ester) 0.00503 ± 0.00029 M, kcat/Km(N-Acetyl-L-m-tyrosine methyl ester) 1.2e+04 ± 800 M^-1 s^-1
  - forward direction; rate law Michaelis-Menten; pH 6.5, 25 °C; Km(N-Acetyl-L-m-tyrosine methyl ester) 0.0125 ± 0.002 M, kcat/Km(N-Acetyl-L-m-tyrosine methyl ester) 1300 ± 300 M^-1 s^-1, kcat 16 ± 2.3 s^-1
Bacillus licheniformis: subtilisin (EC 3.4.21.62).
  - forward direction; rate law Michaelis-Menten; pH 7.8, 25 °C; kcat 187 ± 3 s^-1, kcat/Km(N-Acetyl-L-m-tyrosine methyl ester) 6.2e+04 ± 2300 M^-1 s^-1, Km(N-Acetyl-L-m-tyrosine methyl ester) 0.003 ± 0.0001 M
  - forward direction; rate law Michaelis-Menten; pH 6.5, 25 °C; kcat/Km(N-Acetyl-L-m-tyrosine methyl ester) 5000 ± 200 M^-1 s^-1, Km(N-Acetyl-L-m-tyrosine methyl ester) 0.004 ± 0.0001 M, kcat 19.9 ± 0.4 s^-1

Reaction: H2O + N-Acetyl-L-m-tyrosine methyl ester <-> Methanol + N-Acetyl-L-m-tyrosine (SABIO-RK)